Organism: Methanothrix thermoacetophila (strain DSM 6194 / JCM 14653 / NBRC 101360 / PT) (Methanosaeta thermophila)

Member: 3-phosphoshikimate 1-carboxyvinyltransferase, gene aroA (Mthe_1029), UniProt A0B7Z0, EC 2.5.1.19
  3-phosphoshikimate + phosphoenolpyruvate => 5-O-(1-carboxyvinyl)-3-phosphoshikimate + phosphate [RHEA:21256]
  Location: Cytoplasm
  Function: Catalyzes the transfer of the enolpyruvyl moiety of phosphoenolpyruvate (PEP) to the 5-hydroxyl of shikimate-3-phosphate (S3P) to produce enolpyruvyl shikimate-3-phosphate and inorganic phosphate.
  Evidence for the pathway: by sequence model

Sub-pathway: chorismate from D-erythrose 4-phosphate and phosphoenolpyruvate
Step 3 of 7: 3-dehydroquinate dehydratase, gene aroD (Mthe_0540), UniProt A0B6K7, EC 4.2.1.10
  3-dehydroquinate = 3-dehydroshikimate + H2O [RHEA:21096]
  Function: Involved in the third step of the chorismate pathway, which leads to the biosynthesis of aromatic amino acids. Catalyzes the cis-dehydration of 3-dehydroquinate (DHQ) and introduces the first double bond of the aromatic ring to yield 3-dehydroshikimate.
  Evidence for the pathway: by sequence model
Step 4 of 7: Shikimate dehydrogenase (NADP(+)), gene aroE (Mthe_1501), UniProt A0B999, EC 1.1.1.25
  shikimate + NADP(+) = 3-dehydroshikimate + NADPH + H(+) [RHEA:17737]
  Evidence for the pathway: by sequence model
Step 5 of 7: Shikimate kinase, gene aroK (Mthe_1354), UniProt A0B8V5, EC 2.7.1.71
  shikimate + ATP = 3-phosphoshikimate + ADP + H(+) [RHEA:13121]
  Location: Cytoplasm
  Evidence for the pathway: by sequence model
Step 7 of 7: Chorismate synthase, gene aroC (Mthe_0161), UniProt A0B5I7, EC 4.2.3.5
  5-O-(1-carboxyvinyl)-3-phosphoshikimate = chorismate + phosphate [RHEA:21020]
  Cofactors: FMNH2
  Function: Catalyzes the anti-1,4-elimination of the C-3 phosphate and the C-6 proR hydrogen from 5-enolpyruvylshikimate-3-phosphate (EPSP) to yield chorismate, which is the branch point compound that serves as the starting substrate for the three terminal pathways of aromatic amino acid biosynthesis. This reaction introduces a second double bond into the aromatic ring system.
  Evidence for the pathway: by sequence model

Pathway: chorismate biosynthesis (metabolic intermediate biosynthesis) in Methanothrix thermoacetophila (strain DSM 6194 / JCM 14653 / NBRC 101360 / PT) (Methanosaeta thermophila).
